MNXR112927: substrate:hydrogen peroxide oxidoreductase (RH-hydroxylating or -epoxidising)

Reaction: ROH + H2O = Alkane + H2O2
Not balanced or not checked.
Compounds:
- ROH (MNXM162349; keggC:C01335), H4O*, charge 0, SMILES [H]O[*]([H])([H])[H]
- H2O (WATER; mnx:WATER), H2O, charge 0, SMILES [H]O[H]
- Alkane (MNXM730254; keggC:C01371), H4*, charge 0, SMILES [H][*]([H])([H])[H]
- H2O2 (MNXM732620; chebi:16240), H2O2, charge 0, SMILES [H]OO[H]
EC numbers: 1.11.2.1 (unspecific peroxygenase)

The same reaction in each source database:
- KEGG R09507 (substrate:hydrogen peroxide oxidoreductase (RH-hydroxylating or -epoxidising)): Alkane + Hydrogen peroxide <=> ROH + H2O
